Reaction: Quinone (MNXM1776) + an aldehyde (MNXM277) + H2O (WATER) = a quinol (MNXM4100) + Carboxylate (MNXM739615)
Not balanced or not checked.

The same reaction in each source database:
- KEGG: Aldehyde + Quinone + H2O <=> Carboxylate + Hydroquinone

Names: aldehyde:quinone oxidoreductase; aldehyde dehydrogenase (quinone)
EC numbers: 1.2.5.2 (aldehyde dehydrogenase (quinone))
Source identifiers: KEGG R10911
MetaNetX MNXR150949
